Data on one enzyme class from the literature (BRENDA) (part 5 of 6)
Substrates and products in Halomonas elongata: methyl red + NADH -> 2-aminobenzoic acid + N,N-dimethyl-1,4-phenylenediamine + NAD+ [Nakhaee 2018]
Inhibitors (-) in Halomonas elongata: NaCl (the wild type enzyme is completely inactivated by 5% (w/v) NaCl after 24 h incubation) [Nakhaee 2018]
KM in Halomonas elongata: 0.013 mM for Methyl red (wild type enzyme, at pH 7.6 and 25°C) [Nakhaee 2018]; 0.044 mM for Methyl red (mutant enzyme L49C/D108C, at pH 7.6 and 25°C) [Nakhaee 2018]; 0.091 mM for NADH (wild type enzyme, at pH 7.6 and 25°C) [Nakhaee 2018]; 0.223 mM for NADH (mutant enzyme L49C/D108C, at pH 7.6 and 25°C) [Nakhaee 2018]
kcat in Halomonas elongata: 0.048 s-1 for NADH (mutant enzyme L49C/D108C, at pH 7.6 and 25°C) [Nakhaee 2018]; 0.048 s-1 for Methyl red (mutant enzyme L49C/D108C, at pH 7.6 and 25°C) [Nakhaee 2018]; 0.148 s-1 for NADH (wild type enzyme, at pH 7.6 and 25°C) [Nakhaee 2018]; 0.148 s-1 for Methyl red (wild type enzyme, at pH 7.6 and 25°C) [Nakhaee 2018]
kcat/KM in Halomonas elongata: 0.215 mM-1 s-1 for NADH (mutant enzyme L49C/D108C, at pH 7.6 and 25°C) [Nakhaee 2018]; 1.01 mM-1 s-1 for Methyl red (mutant enzyme L49C/D108C, at pH 7.6 and 25°C) [Nakhaee 2018]; 1.62 mM-1 s-1 for NADH (wild type enzyme, at pH 7.6 and 25°C) [Nakhaee 2018]; 11.38 mM-1 s-1 for Methyl red (wild type enzyme, at pH 7.6 and 25°C) [Nakhaee 2018]
Variants in Halomonas elongata: L49C/D108C (the mutant enzyme shows increased thermal stability at 50°C (increased half-life from 12.6 min in wild type to 26.66 min in the mutant enzyme). The mutant enzyme can also tolerate 5% (w/v) NaCl and retains 30% of original activity after 24 h incubation) [Nakhaee 2018]
Subunits in Halomonas elongata: homodimer (2 * 22000, SDS-PAGE) [Nakhaee 2018]
Molecular weight in Halomonas elongata: 44000 Da (gel filtration) [Nakhaee 2018]
pH optimum in Halomonas elongata: 6 [Nakhaee 2018]
Thermal stability in Halomonas elongata: 50 °C (half-life of 12.6 min at 50°C) [Nakhaee 2018]
Cloning in Halomonas elongata: expressed in Escherichia coli BL21 (DE3) and Rosetta-gami (DE3) cells [Nakhaee 2018]
Purification in Halomonas elongata: Ni-NTA agarose column chromatography [Nakhaee 2018]
Substrates and products in Clostridium perfringens: 4-(dimethylamino)azobenzene + 2 NADPH -> N,N-dimethyl-1,4-phenylenediamine + aniline + 2 NADP+ + 2 H+ [Rafii 1990]; direct blue 15 + NAD(P)H -> 3,3'-dimethoxybenzidine + 1-hydroxy-2,8-diamino-3,6-naphthalenedisulfonic acid + NAD(P)+ [Rafii 1990]; direct blue 15 + ? -> ? [Chen 2006]; direct blue 15 + FAD + NADH + H+ -> ? + NAD+ (highest activity in presence of both NADH and FAD) [Morrison 2012]
Cofactors in Clostridium perfringens: effect of different cofactors on azoreductase activity of intestinal anaerobic bacteria [Rafii 1990]; FAD [Morrison 2012]; NADH [Morrison 2012]
Inhibitors (-) in Clostridium perfringens: oxygen (presence of oxygen in the assay reduces the activity) [Morrison 2012]
KM in Clostridium perfringens: 0.00018 mM for FAD (pH not specified in the publication, temperature not specified in the publication) [Morrison 2012]; 0.005 mM for Direct blue 15 (pH not specified in the publication, temperature not specified in the publication) [Morrison 2012]; 0.0081 mM for NADH (pH not specified in the publication, temperature not specified in the publication) [Morrison 2012]
Localisation in Clostridium perfringens: extracellular [Rafii 1990]
Subunits in Clostridium perfringens: tetramer (4 * 22600, SDS-PAGE) [Morrison 2012]
Molecular weight in Clostridium perfringens: 22600 Da (4 * 22600, SDS-PAGE) [Morrison 2012]; 90400 Da (gel filtration) [Morrison 2012]
pH optimum in Clostridium perfringens: 9 [Morrison 2012]
Temperature optimum in Clostridium perfringens: 30-37 °C [Morrison 2012]
Oxidation stability in Clostridium perfringens: inactivation by oxygen [Rafii 1990]
Cloning in Clostridium perfringens: expression in Esacherichia coli [Morrison 2012]
Natural substrates and products in Xenophilus azovorans: 1-(4'-carboxyphenylazo)-2-naphthol + NAD(P)H -> 4-amino-1-benzoic acid + NAD(P)+ + 1-amino-2-hydroxynaphthalene (substrate can be utilized as sole carbon and energy source) [Blumel 2002]
Substrates and products in Xenophilus azovorans: 1-(4'-carboxyphenylazo)-2-naphthol + NAD(P)H -> 4-amino-1-benzoic acid + NAD(P)+ + 1-amino-2-hydroxynaphthalene (substrate is carboxy-Orange II) [Blumel 2002]
Cofactors in Xenophilus azovorans: flavin-free enzyme [Blumel 2002]; NADH [Blumel 2002, Chen 2006, Bafana 2008b]; NADPH (preferred over NADH) [Blumel 2002]; NADPH [Chen 2006, Bafana 2008b]
Specific activity in Xenophilus azovorans: 10.8 µmol/min/mg (purified enzyme, pH 7.1 with 1-(4'-carboxyphenylazo)-2-naphthol and NADH as substrates) [Blumel 2002]
Subunits in Xenophilus azovorans: monomer (1 * 30000, SDS-PAGE) [Blumel 2002]; monomer (1 * 30000) [Chen 2006]
Molecular weight in Xenophilus azovorans: 20000 Da (gel filtration, differences in molecular weights are supposed to be due to an extraordinary behavior of the enzyme in gel filtration) [Blumel 2002]; 30000 Da (SDS-PAGE) [Blumel 2002]; 30280 Da (calculated from the deduced amino acid sequence) [Blumel 2002]; 30000 Da [Chen 2006]
pH optimum in Xenophilus azovorans: 6.5 [Chen 2006]
Temperature optimum in Xenophilus azovorans: 45 °C [Chen 2006]
Cloning in Xenophilus azovorans: expressed in Escherichia coli BL21(DE3)pLysS using a phage T7-promotor system, no in vivo activity in recombinant strains due to missing azo dye uptake system [Blumel 2002]
Application in Xenophilus azovorans: environmental protection (potential for the treatment of azo dye contaminated wastewater) [Blumel 2002]
Substrates and products in Bacillus velezensis: Congo Red + NADPH + H+ -> ? (the enzyme decolorizes 9% of 0.04 mM Congo Red in 15 min) [Bafana 2021]; Methyl Orange + NADPH + H+ -> ? (the enzyme decolorizes more than 14% of 0.04 mM Methyl Orange in 15 min) [Bafana 2021]; methyl red + NADH + H+ -> ? (the rate of reaction is about 7.14 times faster with NADPH at different concentrations of Methyl Orange as compared to that with NADH) [Bafana 2021]; methyl red + NADPH + H+ -> ? (the enzyme decolorizes more than 50% of 0.04 mM Methyl Red in 15 min) [Bafana 2021]
Cofactors in Bacillus velezensis: FMN [Bafana 2021]; NADPH (favored electron donor) [Bafana 2021]
Activators (+) in Bacillus velezensis: 2-mercaptoethanol [Bafana 2021]; dithiothreitol [Bafana 2021]
Inhibitors (-) in Bacillus velezensis: the enzyme is oxygen-insensitive [Bafana 2021]
Subunits in Bacillus velezensis: homotetramer (4 * 20000, SDS-PAGE) [Bafana 2021]
Molecular weight in Bacillus velezensis: 69900 Da (SEC-MALS) [Bafana 2021]
pH optimum in Bacillus velezensis: 5-6 [Bafana 2021]
Temperature optimum in Bacillus velezensis: 37 °C [Bafana 2021]
Temperature range in Bacillus velezensis: 20-60 °C (at high temperature of 50°C, the enzyme shows about 79% activity of that at 37°C. On further increasing the temperature to 60°C, the activity drops to 64%, while the activity is 80% at low temperature of 20°C) [Bafana 2021]
Thermal stability in Bacillus velezensis: 90 °C (melting temperature of 89.5°C) [Bafana 2021]
Crystal structure in Bacillus velezensis: using 50 mM monobasic potassium phosphate and 20% polyethylene glycol 8000 [Bafana 2021]
Cloning in Bacillus velezensis: expressed in Escherichia coli BL21(DE3) cells [Bafana 2021]
Purification in Bacillus velezensis: Ni-NTA affinity column chromatography [Bafana 2021]
Substrates and products in Enterococcus sp.: acid red 119 + NADH + H+ -> ? + NAD+ [Rathod 2017]; mordant blue 13 + NADH + H+ -> ? + NAD+ [Rathod 2017]; the enzyme from strain L2 decolorizes a wide spectrum of azo dyes with a constantly high activity, overview [Rathod 2017]; reactive black B5 + NADH + H+ -> ? + NAD+ [Rathod 2017]; reactive blue 222 + NADH + H+ -> ? + NAD+ [Rathod 2017]; reactive blue 3R + NADH + H+ -> ? + NAD+ [Rathod 2017]; reactive orange 122 + NADH + H+ -> ? + NAD+ [Rathod 2017]; reactive red 195 + NADH + H+ -> ? + NAD+ [Rathod 2017]; reactive violet 5R + NADH + H+ -> ? + NAD+ [Rathod 2017]; reactive yellow 186 + NADH + H+ -> ? + NAD+ (low activity) [Rathod 2017]
Cofactors in Enterococcus sp.: FMN (dependent on) [Rathod 2017]; NADH [Rathod 2017]
Function in Enterococcus sp.: physiological function (the rate limiting first step of the biodegradation pathway of recalcitrant azo dyes is their decolorization, which involves the reductive cleavage of the azo bond catalysed by the enzyme azoreductase. The enzyme from strain L2 decolorizes a wide spectrum of azo dyes) [Rathod 2017]
pH optimum in Enterococcus sp.: 7.5 (assay at) [Rathod 2017]
Cloning in Enterococcus sp.: gene azoA, subcloning in Escherichia coli strain DH5alpha, and constitutive recombinant expression in Pseudomonas fluorescens strain PfO-1 using vector pBBRMCS2 leading to 2fold increased azoreductase activity, coexpression of Mycobacterium vaccae strain N10 NAD+-dependent formate dehydrogenase gene. FDH results in a 3.5-4fold increased dye decolorization, thus developing an in vivo NADH regeneration system using formate as an electron donor. Overexpression of both genes azoA and fdh via transcription fusion under plac and/or pT7 promoters in Escherichia coli strain BL21 (DE3) and Pseudomonas fluorescens strain PfO-1 further increases the RV5R decolorization in formate constituted buffered conditions compared to only azoA or fdh overexpression [Rathod 2017]
Substrates and products in Brevundimonas subvibrioides: acid Orange 7 + NAD(P)H -> ? (reduces also Acid Orange 6, 8 and 12, Acid Red 88 and 151, NADH is more effective) [Mazumder 1999]; acid orange 8 + NADH + H+ <=> ? [Mazumder 1999]; acid red 151 + NADH + H+ <=> ? [Mazumder 1999]; acid red 88 + NADH + H+ <=> ? [Mazumder 1999]
Cofactors in Brevundimonas subvibrioides: NADH [Mazumder 1999]; NADPH [Mazumder 1999]
KM in Brevundimonas subvibrioides: 0.001 mM for acid Orange 7 (after induction with Acid Orange 7) [Mazumder 1999]; 0.003 mM for acid Red 88 (after induction with Acid Orange 7) [Mazumder 1999]; 0.004 mM for Acid Red 151 (after induction with Acid Orange 7) [Mazumder 1999]; 0.009 mM for acid Red 88 [Mazumder 1999]; 0.093 mM for Acid Orange 8 (after induction with Acid Orange 7) [Mazumder 1999]; 0.45 mM for Acid Orange 8 [Mazumder 1999]
Specific activity in Brevundimonas subvibrioides: 69570 µmol/min/mg [Mazumder 1999]
Source tissue in Brevundimonas subvibrioides: cecum [Mazumder 1999]; intestine [Mazumder 1999]
Subunits in Brevundimonas subvibrioides: x * 30000, SDS-PAGE [Mazumder 1999]
Molecular weight in Brevundimonas subvibrioides: 30000 Da (x * 30000, SDS-PAGE) [Mazumder 1999]
pH optimum in Brevundimonas subvibrioides: 6-7.5 [Mazumder 1999]
Substrates and products in Pseudomonas sp. B1: naphthol blue black + NADH + H+ -> ? + NAD+ (78% conversion, analysis by UV-visible and FITR spectroscopy, HPLC, and GC-MS) [Mani 2016]
Cofactors in Pseudomonas sp. B1: NADH [Mani 2016]
KM in Pseudomonas sp. B1: 0.04 mM for naphthol blue black (pH 7.0, 30°C) [Mani 2016]; 0.09 mM for NADH (pH 7.0, 30°C) [Mani 2016]
Specific activity in Pseudomonas sp. B1: 19.8 µmol/min/mg (purified native enzyme, pH 7.0, 30°C) [Mani 2016]
Function in Pseudomonas sp. B1: physiological function (the enzyme degrades the azo dye naphthol blue black, the reaction product is less toxic than the substrate) [Mani 2016]
Localisation in Pseudomonas sp. B1: intracellular [Mani 2016]
Source tissue in Pseudomonas sp. B1: cell culture (maximal enzyme production of 0.39 U/ml in mutant strain B1 at pH 6.5, 35°C, 2% D-glucose, 1% sodium nitrate, and 2% of inoculum concentration) [Mani 2016]
Subunits in Pseudomonas sp. B1: monomer (1 * 29000, SDS-PAGE) [Mani 2016]
Molecular weight in Pseudomonas sp. B1: 29000 Da (native PAGE) [Mani 2016]
pH optimum in Pseudomonas sp. B1: 6.5 [Mani 2016]
pH range in Pseudomonas sp. B1: 3-9 (activity range, profile overview) [Mani 2016]
Temperature optimum in Pseudomonas sp. B1: 35 °C [Mani 2016]
Temperature range in Pseudomonas sp. B1: 15-50 °C (activity range, profile overview) [Mani 2016]
Oxidation stability in Pseudomonas sp. B1: oxygen insensitive intracellular azoreductase [Mani 2016]
Purification in Pseudomonas sp. B1: native intracellular enzyme 94.2fold from mutant strain B1 by ammonium sulfate fracionation and anion exchange chromatography [Mani 2016]
Substrates and products in Bacillus sp. OY1-2: Acid Orange 52 + NADPH + H+ -> ? [Suzuki 2019]; Acid Red 88 + NADPH + H+ -> ? [Suzuki 2019]; Acid Yellow 23 + NADPH + H+ -> ? [Suzuki 2019]; Congo Red + NADPH + H+ -> ? [Suzuki 2019]; Direct Brown 44 + NADPH + H+ -> ? [Suzuki 2019]; Direct Red 80 + NADPH + H+ -> ? [Suzuki 2019]; Methyl Red + NADPH + H+ -> 2-aminobenzoic acid + N,N-dimethyl-1,4-phenylenediamine + NADP+ [Suzuki 2019]; Mordant Orange 1 + NADPH + H+ -> ? [Suzuki 2019]; Orange II + NADPH + H+ -> ? [Suzuki 2019]; Reactive Black 5 + NADPH + H+ -> ? [Suzuki 2019]; Reactive Orange 16 + NADPH + H+ -> ? [Suzuki 2019]; Reactive Red 120 + NADPH + H+ -> ? [Suzuki 2019]; Reactive Red 180 + NADPH + H+ -> ? [Suzuki 2019]; Reactive Red 22 + NADPH + H+ -> ? [Suzuki 2019]; Reactive Yellow 17 + NADPH + H+ -> ? [Suzuki 2019]
Substrates and products in Brevibacillus laterosporus: golden yellow + NADH + H+ -> ? [Sandhya 2008]; red RB + NADH + H+ -> ? [Sandhya 2008]; remazol orange + NADH + H+ -> ? [Sandhya 2008]; remazol red + NADH + H+ -> ? [Sandhya 2008]; remazol yellow + NADH + H+ -> ? [Sandhya 2008]
Cofactors in Brevibacillus laterosporus: NADH [Sandhya 2008]
Specific activity in Brevibacillus laterosporus: 5.8 µmol/min/mg (crude cell extract) [Sandhya 2008]; 505 µmol/min/mg (purification step Cibacron blue agarose 3G) [Sandhya 2008]
Molecular weight in Brevibacillus laterosporus: 58000 Da (determined by SDS-PAGE) [Sandhya 2008]
pH optimum in Brevibacillus laterosporus: 7 (in gel activity assay) [Sandhya 2008]
Cloning in Brevibacillus laterosporus: into the vector pET32a for recombinant expression in Escherichia coli DH5alpha cells [Sandhya 2008]
Purification in Brevibacillus laterosporus: a Cibacron blue agarose 3G column is used [Sandhya 2008]
Substrates and products in Cereibacter sphaeroides AS1.1737: 1-(4'-carboxyphenylazo)-2-naphthol + NAD(P)H -> 4-amino-1-benzoic acid + NAD(P)+ + 1-amino-2-hydroxynaphthalene (substrate is carboxy-Orange II) [Yan 2004]; 2-[4-(dimethylamino)phenylazo]benzoic acid + NADH -> 2-aminobenzoic acid + N,N-dimethyl-1,4-phenylenediamine + NAD+ (substrate is Methyl red) [Yan 2004]; Acid red G + NADH -> ? [Yan 2004]; Methyl orange + NADH -> ? [Yan 2004]; Red dye I + NADH -> ? [Yan 2004]; Acid Red 1 + NADPH + H+ -> ? [Suzuki 2019]; Acid Red 14 + NADPH + H+ -> ? [Suzuki 2019]; Methyl Orange + NADPH + H+ -> ? [Suzuki 2019]; Methyl Red + NADPH + H+ -> 2-aminobenzoic acid + N,N-dimethyl-1,4-phenylenediamine + NADP+ [Suzuki 2019]; Orange II + NADPH + H+ -> ? [Suzuki 2019]
Cofactors in Shigella dysenteriae: FMN [Chen 2006]; NADH [Chen 2006]; NADPH [Chen 2006]
Subunits in Shigella dysenteriae: homodimer (2 * 14000, AzoI) [Chen 2006]
Molecular weight in Shigella dysenteriae: 11000 Da (AzoII) [Chen 2006]; 14000 Da (2 * 14000, AzoI) [Chen 2006]; 28000 Da (AzoI) [Chen 2006]
pH optimum in Shigella dysenteriae: 7 (AzoI) [Chen 2006]; 7.2 (AzoII) [Chen 2006]
Temperature optimum in Shigella dysenteriae: 45 °C [Chen 2006]
Natural substrates and products in Geobacter sulfurreducens: 4-(dimethylamino)azobenzene + NADPH + H+ -> N,N-dimethyl-1,4-phenylenediamine + aniline + NADP+ [Liu 2017]
Substrates and products in Geobacter sulfurreducens: 4-([4-(dimethylamino)phenyl]diazenyl)benzene-1-sulfonate + NADPH + H+ -> ? + NADP+ (i.e. methyl orange) [Liu 2017]
Cofactors in Geobacter sulfurreducens: NADPH [Liu 2017]
KM in Geobacter sulfurreducens: Michaelis-Menten kinetics [Liu 2017]
Function in Geobacter sulfurreducens: metabolism (essential role of exclusively extracellular respiration in azo dye decolorization. Electrons from acetate oxidization by this strain are transferred by the respiratory chain to methyl orange. As Geobacter sulfurreducens strain PCA does not express known azo reductases, extracellular electron transfer is an alternative way to decolor methyl orange. Outermembrane cytochromes are reported to play a prominent role in electron acceptor in strain PCS. The outermembrane proteins, OmcB, OmcC, and OmcE, are identified as the key proteins in extracellular reduction by the electrochemically active bacterium) [Liu 2017]; deletion of genes omcB, omcC, and omcE encoding outer membrane proteins of Geobacter sulfurrescens modestly inhibit the decolorization activity by 16%, 42%, and 35%, respectively [Liu 2017]; physiological function (the enzyme catalyzes extracellular bioreduction of methyl orange. Geobacter sulfurreducens strain PCA has a very high decolorization efficiency among the methyl orange reducing bacteria) [Liu 2017]
Localisation in Geobacter sulfurreducens: extracellular [Liu 2017]
Variants in Geobacter sulfurreducens: deletion of genes omcB, omcC, and omcE encoding outer membrane proteins of Geobacter sulfurrescens modestly inhibit the decolorization activity by 16%, 42%, and 35%, respectively [Liu 2017]
Application in Geobacter sulfurreducens: environmental protection (Geobacter sulfurreducens useful for the decontamination of environments polluted with azo dyes. The contribution of extracellular respiration to pollutants reduction will broaden the environmental applications) [Liu 2017]
Substrates and products in bacterium enrichment culture clone V9DM: reactive violet 5 + NADH + H+ -> ? + NAD+ [Shah 2013]; reactive violet 5 + NADPH + H+ -> ? + NADP+ [Shah 2013]
Cofactors in bacterium enrichment culture clone V9DM: NADH [Shah 2013]; NADPH (preferred cofactor) [Shah 2013]
pH optimum in bacterium enrichment culture clone V9DM: 7 (assay at) [Shah 2013]
Temperature optimum in bacterium enrichment culture clone V9DM: 37 °C (assay at) [Shah 2013]
Cloning in bacterium enrichment culture clone V9DM: azoreductase gene, cloning from soil collected from banks of the Khari-cut canal (Vatva, Ahmedabad, Gujarat, India), contaminated by industrial wastes, V9 consortium, phylogenetic analysis and tree, subcloning in Escherichia coli strain DH10B and recombinant expression in Escherichia coli strain BL21(DE3) [Shah 2013]
Application in bacterium enrichment culture clone V9DM: environmental protection (utilization of azo-dye degrading organisms is essential for developing bioremediation strategies in waste-water treatment plants) [Shah 2013]
Substrates and products in Proteus vulgaris: amaranth + ? -> ? [Chen 2006]; fast yellow + ? -> ? [Chen 2006]; methyl orange + ? -> ? [Chen 2006]; naphthalene fast orange 2G + ? -> ? [Chen 2006]; neoprontosil + ? -> ? [Chen 2006]; ponceau SX + NAD(P)H -> ? [Chen 2006]; sunset yellow + ? -> ? [Chen 2006]; tartrazine + ? -> ? [Chen 2006]
Substrates and products in Bacillus amyloliquefaciens: direct red 28 + NADH + H+ -> benzidine + 4-aminobiphenyl + NAD+ [Bafana 2008a]
Cofactors in Bacillus amyloliquefaciens: NADH [Bafana 2008a]
Specific activity in Bacillus amyloliquefaciens: 0.48 µmol/min/mg [Bafana 2008a]
Molecular weight in Bacillus amyloliquefaciens: 60000 Da (determined by SDS-PAGE) [Bafana 2008a]
pH optimum in Bacillus amyloliquefaciens: 7 (activity assay) [Bafana 2008a]
Purification in Bacillus amyloliquefaciens: crude protein extracts from Bacillus velezensis are prepared [Bafana 2008a]
Application in Bacillus amyloliquefaciens: industry (culture of Bacillus velezensis seems to be a suitable candidate for further study for both decolourization and detoxification of azo dyes, resulting in their safe disposal) [Bafana 2008a]
Substrates and products in Mus musculus: 1-(4-sulfo-1-naphthylazo)-2-naphthol-3,6-disulfonic acid + NADPH -> alpha-naphthylamine-4-sulfonic acid + beta-naphthol-3,6-disulfonic acid + NADP+ [Fujita 1978]; 4-(dimethylamino)azobenzene + 2 NADPH -> N,N-dimethyl-1,4-phenylenediamine + aniline + 2 NADP+ + 2 H+ [Fujita 1978]
Cofactors in Mus musculus: P-450 type cytochromes are responsible for azoreductase activity [Fujita 1978]
Localisation in Mus musculus: endoplasmic reticulum (i.e. microsomes) [Fujita 1978]
Source tissue in Mus musculus: liver [Fujita 1978]; cecum (microbiol azoreductase activity) [Singh 1998]; intestine (microbiol azoreductase activity in large intestine) [Singh 1998]
Substrates and products in Shewanella oneidensis MR-1 / ATCC 700550: methyl red + NADH + H+ -> ? + NAD+ [Yang 2013a]; methyl red + NADPH + H+ -> ? + NADP+ [Yang 2013a]; 4-dimethylaminoazobenzene-2'-carboxylic acid + 2 NADH + 2 H+ -> anthranilate + N,N'-dimethylaminoaniline + 2 NAD+ (i.e. methyl red) [Yang 2013b]; generation of a coupled enzyme system constructed with azoreductase and glucose 1-dehydrogenase for removal of methyl red, method evaluation, overview. Artificial neural network modelling of the integrated enzyme system [Yang 2013b]; methyl red + 2 NADH + 2 H+ -> anthranilate + 4-amino-N,N-dimethylaniline + 2 NAD+ (i.e. 4-dimethylaminoazobenzene-2'-carboxylic acid) [Lu 2014]
Substrates and products in Enterocloster clostridioformis: 4-(dimethylamino)azobenzene + 2 NADPH -> N,N-dimethyl-1,4-phenylenediamine + aniline + 2 NADP+ + 2 H+ [Rafii 1990]; direct blue 15 + NAD(P)H -> 3,3'-dimethoxybenzidine + 1-hydroxy-2,8-diamino-3,6-naphthalenedisulfonic acid + NAD(P)+ [Rafii 1990]; direct blue 15 + ? -> ? [Chen 2006]
Cofactors in Enterocloster clostridioformis: effect of different cofactors on azoreductase activity of intestinal anaerobic bacteria [Rafii 1990]
Localisation in Enterocloster clostridioformis: extracellular [Rafii 1990]
Oxidation stability in Enterocloster clostridioformis: inactivation by oxygen [Rafii 1990]
Substrates and products in Canis lupus familiaris: 1,2-dimethyl-4(p-carboxyphenylazo)-5-hydroxybenzene + NADPH -> 1,2-dimethyl-4-amino-5-hydroxybenzene + p-carboxyphenylamine + NADP+ [Smith 1969]; 4-(dimethylamino)azobenzene + 2 NADPH -> N,N-dimethyl-1,4-phenylenediamine + aniline + 2 NADP+ + 2 H+ [Smith 1969]
Specific activity in Canis lupus familiaris: 0.045 µmol/min/mg (activity in liver supernatant fraction) [Smith 1969]
Source tissue in Canis lupus familiaris: liver [Smith 1969]; cecum (microbiol azoreductase activity) [Singh 1998]; intestine (microbiol azoreductase activity in large intestine) [Singh 1998]
Substrates and products in Cavia porcellus: 1,2-dimethyl-4(p-carboxyphenylazo)-5-hydroxybenzene + NADPH -> 1,2-dimethyl-4-amino-5-hydroxybenzene + p-carboxyphenylamine + NADP+ [Smith 1969]; 4-(dimethylamino)azobenzene + 2 NADPH -> N,N-dimethyl-1,4-phenylenediamine + aniline + 2 NADP+ + 2 H+ [Smith 1969]
Specific activity in Cavia porcellus: 0.087 µmol/min/mg (activity in liver supernatant fraction) [Smith 1969]
Source tissue in Cavia porcellus: liver [Smith 1969]; cecum (microbiol azoreductase activity) [Singh 1998]; intestine (microbiol azoreductase activity in large intestine) [Singh 1998]
Substrates and products in Gallus gallus: 1,2-dimethyl-4(p-carboxyphenylazo)-5-hydroxybenzene + NADPH -> 1,2-dimethyl-4-amino-5-hydroxybenzene + p-carboxyphenylamine + NADP+ [Smith 1969]; 4-(dimethylamino)azobenzene + 2 NADPH -> N,N-dimethyl-1,4-phenylenediamine + aniline + 2 NADP+ + 2 H+ [Smith 1969]
Specific activity in Gallus gallus: 0.053 µmol/min/mg (activity in liver supernatant fraction) [Smith 1969]
Source tissue in Gallus gallus: liver [Smith 1969]; cecum (microbiol azoreductase activity) [Singh 1998]; intestine (microbiol azoreductase activity in large intestine) [Singh 1998]
Substrates and products in Acidaminococcus fermentans / Bacteroides thetaiotaomicron / Citrobacter sp. / Coprococcus catus / Fusobacterium sp. / Holdemanella biformis: amaranth + ? -> ? [Chen 2006]; methyl orange + ? -> ? [Chen 2006]; orange II + ? -> ? [Chen 2006]; ponceau SX + NAD(P)H -> ? [Chen 2006]; sunset yellow + ? -> ? [Chen 2006]; tartrazine + ? -> ? [Chen 2006]
Substrates and products in Bacillus subtilis 168: Acid Orange 52 + NADPH + H+ -> ? [Suzuki 2019]; Acid Red 88 + NADPH + H+ -> ? [Suzuki 2019]; Acid Yellow 23 + NADPH + H+ -> ? [Suzuki 2019]; Cibacron Marine + NADPH + H+ -> ? [Suzuki 2019]; Congo Red + NADPH + H+ -> ? [Suzuki 2019]
Substrates and products in Pseudomonas oleovorans: orange II + NADH + H+ -> sulfanilic acid + 1-amino-2-naphthol + NAD+ [Aranganathan 2013]
Specific activity in Pseudomonas oleovorans: 26 µmol/min/mg (pH not specified in the publication, temperature not specified in the publication) [Aranganathan 2013]
Subunits in Pseudomonas oleovorans: x * 29000, SDS-PAGE [Aranganathan 2013]
Molecular weight in Pseudomonas oleovorans: 29000 Da (x * 29000, SDS-PAGE) [Aranganathan 2013]
Application in Pseudomonas oleovorans: degradation (the optimum medium contains dye at 200 mg per l, 1.14 mM NADH, glucose at 2.07 g per l, and peptone at 6.44 g per l for the decolorization of Orange II up to 87% in 48 hr) [Aranganathan 2013]

Enzyme: EC 1.7.1.6: azobenzene reductase.
Protein in Halomonas elongata: studied in [Nakhaee 2018]
Names used in Halomonas elongata: AzoH [Nakhaee 2018]; azoreductase [Nakhaee 2018]
Protein in Clostridium perfringens: studied in [Rafii 1990, Chen 2006, Morrison 2012]
Names used in Clostridium perfringens: AzoC [Morrison 2012]
Protein in Xenophilus azovorans: azoB (Q8KU07) (formerly Pseudomonas sp. KF46F) [Blumel 2002]; studied in [Chen 2006]; azoB (Q8KU07) (KF46F) [Bafana 2008b]
Names used in Xenophilus azovorans: azoreductase [Chen 2006, Bafana 2008b]
Protein in Bacillus velezensis: azr (B3VPZ9) [Bafana 2021]
Names used in Bacillus velezensis: azoreductase [Bafana 2021]; YhdA [Bafana 2021]
Protein in Enterococcus sp.: studied in [Rathod 2017]
Names used in Enterococcus sp.: AzoA [Rathod 2017]; azoreductase [Rathod 2017]; FMN-dependent NADH-azoreductase (UniProt) [Rathod 2017]; NADH driven FMN dependent azoreductase [Rathod 2017]
Protein in Brevundimonas subvibrioides: C7-D, induced by Acid Orange 7 [Mazumder 1999]
Protein in Pseudomonas sp. B1: studied in [Mani 2016]
Names used in Pseudomonas sp. B1: azoreductase [Mani 2016]; oxygen insensitive intracellular azoreductase [Mani 2016]
Protein in Bacillus sp. OY1-2: studied in [Suzuki 2019]
Names used in Bacillus sp. OY1-2: AZR [Suzuki 2019]
Protein in Brevibacillus laterosporus: studied in [Sandhya 2008]
Names used in Brevibacillus laterosporus: azoreductase [Sandhya 2008]
Protein in Cereibacter sphaeroides AS1.1737: Q8GKS3 [Yan 2004]; Q8GKS3 (AS1.1737) [Bafana 2008b]; studied in [Suzuki 2019]
Protein in Shigella dysenteriae: studied in [Chen 2006]
Names used in Shigella dysenteriae: AzoI [Chen 2006]; AzoII [Chen 2006]
Protein in Geobacter sulfurreducens: studied in [Liu 2017]
Protein in bacterium enrichment culture clone V9DM: G1JTZ7 (bacterium enrichment culture clone V9DM; from soil collected from banks of the Khari-cut canal (Vatva, Ahmedabad, Gujarat, India), contaminated by industrial wastes, V9 consortium) [Shah 2013]
Names used in bacterium enrichment culture clone V9DM: azoreductase [Shah 2013]
Protein in Proteus vulgaris: studied in [Chen 2006]
Protein in Bacillus amyloliquefaciens: azr (B3VPZ9) [Bafana 2008a]
Names used in Bacillus amyloliquefaciens: azoreductase [Bafana 2008a]
Protein in Mus musculus: studied in [Fujita 1978, Singh 1998]
Protein in Shewanella oneidensis MR-1 / ATCC 700550: azoR (Q8E990) [Yang 2013a]; studied in [Yang 2013b]; azr (Q8EBE0) [Lu 2014]
Protein in Enterocloster clostridioformis: studied in [Rafii 1990, Chen 2006]
Protein in Canis lupus familiaris: studied in [Smith 1969, Singh 1998]
Protein in Cavia porcellus: studied in [Smith 1969, Singh 1998]
Protein in Gallus gallus: studied in [Smith 1969, Singh 1998]
Protein in Acidaminococcus fermentans / Bacteroides thetaiotaomicron / Citrobacter sp. / Coprococcus catus / Fusobacterium sp. / Holdemanella biformis: studied in [Chen 2006]
Protein in Bacillus subtilis 168: azr (O07529) (ISW 1214) [Bafana 2008b]; studied in [Suzuki 2019]
Protein in Pseudomonas oleovorans: studied in [Aranganathan 2013]
Names used in Pseudomonas oleovorans: PAMD_1 [Aranganathan 2013]

References:
[Rafii 1990] Rafii, F.; Franklin, W.; Cerniglia, C.E. Azoreductase activity of anaerobic bacteria isolated from human intestinal microflora (1990), Appl. Environ. Microbiol., 56, 2146-2151.
[Fujita 1978] Fujita, S.; Peisach, J. Liver microsomal cytochromes P-450 and azoreductase activity (1978), J. Biol. Chem., 253, 4512-4513.
[Smith 1969] Smith, E.J.; Van Loon, E.J. 1,2-Dimethyl-4-(p-carboxyphenylazo)-5-hydroxybenzene. A convenient substrate for the measurement of azo reductase (1969), Anal. Biochem., 31, 315-320.
[Singh 1998] Singh, S.; Das, M.; Khanna, S.K. Azo reductase activity of microbial population from gastrointestinal tract segments of various animals species (1998), Indian J. Exp. Biol., 36, 99-103.
[Mazumder 1999] Mazumder, R.; Logan, J.R.; Mikell, A.T., Jr.; Hooper, S.W. Characteristics and purification of an oxygen insensitive azoreductase from Caulobacter subvibrioides strain C7-D (1999), J. Ind. Microbiol. Biotechnol., 23, 476-483.
[Blumel 2002] Blumel, S.; Knackmuss, H.J.; Stolz, A. Molecular cloning and characterization of the gene coding for the aerobic azoreductase from Xenophilus azovorans KF46F (2002), Appl. Environ. Microbiol., 68, 3948-3955.
[Yan 2004] Yan, B.; Zhou, J.; Wang, J.; Du, C.; Hou, H.; Song, Z.; Bao, Y. Expression and characteristics of the gene encoding azoreductase from Rhodobacter sphaeroides AS1.1737 (2004), FEMS Microbiol. Lett., 236, 129-136.
[Chen 2006] Chen, H. Recent advances in azo dye degrading enzyme research (2006), Curr. Protein Pept. Sci., 7, 101-111.
[Bafana 2008a] Bafana, A.; Chakrabarti, T.; Devi, S. Azoreductase and dye detoxification activities of Bacillus velezensis strain AB (2008), Appl. Microbiol. Biotechnol., 77, 1139-1144.
[Sandhya 2008] Sandhya, S.; Sarayu, K.; Uma, B.; Swaminathan, K. Decolorizing kinetics of a recombinant Escherichia coli SS125 strain harboring azoreductase gene from Bacillus latrosporus RRK1 (2008), Biores. Technol., 99, 2187-2191.
[Bafana 2008b] Bafana, A.; Chakrabarti, T. Lateral gene transfer in phylogeny of azoreductase enzyme (2008), Comput. Biol. Chem., 32, 191-197.
[Morrison 2012] Morrison, J.M.; Wright, C.M.; John, G.H. Identification, Isolation and characterization of a novel azoreductase from Clostridium perfringens (2012), Anaerobe, 18, 229-234.
[Yang 2013a] Yang, Y.; Lu, L.; Gao, F.; Zhao, Y. Characterization of an efficient catalytic and organic solvent-tolerant azoreductase toward methyl red from Shewanella oneidensis MR-1 (2013), Environ. Sci. Pollut. Res. Int., 20, 3232-3239.
[Aranganathan 2013] Aranganathan, V.; Kanimozhi, A.M.; Palvannan, T. Statistical optimization of synthetic azo dye (orange II) degradation by azoreductase from Pseudomonas oleovorans PAMD_1 (2013), Prep. Biochem. Biotechnol., 43, 649-667.
[Mani 2016] Mani, A.; Hameed, S. Accelerated production of oxygen-insensitive azoreductase from mutant Pseudomonas species for degradation azo dyes under aerobic condition (2016), Asian J. Chem., 28, 2562-2570 .
[Yang 2013b] Yang, Y.; Wei, B.; Zhao, Y.; Wang, J. Construction of an integrated enzyme system consisting azoreductase and glucose 1-dehydrogenase for dye removal (2013), Biores. Technol., 130, 517-521 .
[Liu 2017] Liu, Y.N.; Zhang, F.; Li, J.; Li, D.B.; Liu, D.F.; Li, W.W.; Yu, H.Q. Exclusive extracellular bioreduction of methyl orange by azo reductase-free Geobacter sulfurreducens (2017), Environ. Sci. Technol., 51, 8616-8623 .
[Rathod 2017] Rathod, J.; Dhebar, S.; Archana, G. Efficient approach to enhance whole cell azo dye decolorization by heterologous overexpression of Enterococcus sp. L2 azoreductase (azoA) and Mycobacterium vaccae formate dehydrogenase (fdh) in different bacterial systems (2017), Int. Biodeter. Biodegrad., 124, 91-100 .
[Shah 2013] Shah, V.; Madamwar, D. Community genomics isolation, characterization and expression of gene coding for azoreductase (2013), Int. Biodeter. Biodegrad., 79, 1-8 .
[Lu 2014] Lu, L.; Yang, Y.; Lin, H.; Gao, F.; Zhao, Y. Construction, expression and characterization of fusion enzyme containing azoreductase and glucose 1-dehydrogenase for dye removal (2014), Int. Biodeter. Biodegrad., 87, 81-86 .
[Suzuki 2019] Suzuki, H. Remarkable diversification of bacterial azoreductases primary sequences, structures, substrates, physiological roles, and biotechnological applications (2019), Appl. Microbiol. Biotechnol., 103, 3965-3978 .
[Nakhaee 2018] Nakhaee, N.; Asad, S.; Khajeh, K.; Arab, S.; Amoozegar, M. Improving the thermal stability of azoreductase from Halomonas elongata by introducing a disulfide bond via site-directed mutagenesis (2018), Biotechnol. Appl. Biochem., 65, 883-891 .
[Bafana 2021] Bafana, A.; Khan, F.; Suguna, K. Purification, characterization, and crystal structure of YhdA-type azoreductase from Bacillus velezensis (2021), Proteins, 89, 483-492 .